MetaCyc pathway: griseofulvin biosynthesis

9 reactions in ModelSEED biochemistry, ordered through shared intermediates.

1. rxn43404 | 2-(2,4-dihydroxy-6-methylbenzoyl)benzene-1,3,5-triol synthase | Acetyl-CoA + 5 H+ + 6 Malonyl-CoA + ACP <=> H2O + 7 CoA + 6 CO2 + CPD-17794
2. rxn47616 | unnamed reaction | H+ + CPD-17794 <=> ACP + 2-(2,4-dihydroxy-6-methylbenzoyl)benzene-1,3,5-triol
3. rxn41659 | unnamed reaction | 2-(2,4-dihydroxy-6-methylbenzoyl)benzene-1,3,5-triol => H2O + 2 H+ + Norlichexanthone
4. rxn40938 | unnamed reaction | S-Adenosyl-L-methionine + desmethyl-dehydro-griseofulvin <=> S-Adenosyl-homocysteine + H+ + Dehydrogriseofulvin
5. rxn43658 | unnamed reaction | NADPH + H+ + Dehydrogriseofulvin <=> NADP + Griseofulvin | dG'0 1.3 +/- 0.7 kcal/mol (eQuilibrator)
6. rxn43969 | unnamed reaction | S-Adenosyl-L-methionine + 2-(2,4-dihydroxy-6-methylbenzoyl)benzene-1,3,5-triol <=> S-Adenosyl-homocysteine + H+ + griseophenone D
7. rxn44252 | unnamed reaction | S-Adenosyl-L-methionine + griseophenone D <=> S-Adenosyl-homocysteine + H+ + Griseophenone C
8. rxn46601 | griseophenone C 2-halogenase | O2 + Cl- + FADH2 + Griseophenone C => 2 H2O + FAD + Griseophenone B
9. rxn46614 | desmethyl-dehydro-griseofulvin synthase | NADPH + O2 + 2 H+ + Griseophenone B => 2 H2O + NADP + desmethyl-dehydro-griseofulvin

Classes: Polyketide Biosynthesis; Antibiotic Biosynthesis; Secondary Metabolite Biosynthesis